Pathway figure: LDL-C metabolic pathway in healthy individuals and patients suffering from LAL-D
Paper: Lysosomal Acid Lipase Deficiency: A Report of Two Cases and a Review of the Literature. Alexander Muacevic, et al. Cureus. 2024 Nov 8;16(11). PMC11625490, F1
Text mining of the figure suggests these Homo sapiens genes: MMD, COG2, LIPA, ACAT1, CES1, SOAT1

Caption: ACAT: acyl-CoA cholesterol acyltransferase, LDL-C: low-density lipoprotein-cholesterol, LAL-D: lysosomal acid lipase deficiency, LDL: low-density lipoprotein, LAL: lysosomal acid lipase, FFA: free fatty acid, FC: free cholesterol, SREBPs: sterol regulatory-element binding proteins, VLDL-C: very-low-density lipoprotein-cholesterol, FA: fatty acid, CE: cholesterol ester, HMG-CoA: hydroxymethylglutaryl-coenzymeImage Credit: Created by the first author, Calin Nedelcu, based on Sheth et al. (2023) [4]
